INSIG1: pathway-derived functional interactions
Reactome functional interaction network. Organism: Homo sapiens.

- INSIG1 is acted on by [expression control] E2F1, USF1.
- INSIG1 is functionally linked, without direction, to [same complex, shared input] SCAP, SREBF1, SREBF2.